Class: enzyme

Members:
protein tyrosine kinase 2: PTK2 (protein tyrosine kinase 2)
protein tyrosine kinase 2 beta: PTK2B (protein tyrosine kinase 2 beta)

Target family: Fak family